Possible Homo sapiens genes, matched automatically to the figure's text: CERS1, CERS6, CERS2, CERS3, CERS5, CERS4

Paper: PMC2724779
Pathway figure: Complexity of sphingolipid biosynthetic pathways
